MNXR207105: reaction in the MetaNetX namespace

Reaction: CO2 + acyl carrier protein + Acetoacetyl-ACP = Acetyl-ACP + Malonyl-[acyl-carrier protein]
Not balanced or not checked.
Compounds:
- CO2 (MNXM13; chebi:16526), CO2, charge 0, SMILES O=C=O
- acyl carrier protein (MNXM1563620; vmhM:ACP), H4S*, charge 0, SMILES [H]S[*]([H])([H])[H]
- Acetoacetyl-ACP (MNXM1563636; vmhM:HC01587), C4H5O2S*, charge 0, SMILES [*]SC(=O)CC(C)=O
- Acetyl-ACP (MNXM1563880; vmhM:acACP), C2H3OS*, charge 0, SMILES [*]SC(C)=O
- Malonyl-[acyl-carrier protein] (MNXM1564024; vmhM:malACP), C3H3O3S*, charge 0, SMILES [*]SC(=O)CC(=O)O

The same reaction in each source database:
- VMH r0678: h + Acetyl-ACP + Malonyl-[acyl-carrier protein] => Carbon dioxide + acyl carrier protein + Acetoacetyl-ACP
